Triprolidine
organism not stated, Comparative Toxicogenomics Database, MeSH D014311

Interactions in context:
- Triprolidine binds to and results in decreased activity of HRH1 protein (PMID 16354729, 7650688)
